EC 4.2.3.25, S-linalool synthase (SABIO-RK enzyme)
Other names: geranyl-diphosphate diphosphate-lyase [(3S)-linalool-forming]; LIS; Lis; 3S-linalool synthase
Class: Lyases > Carbon-oxygen lyases > Acting on phosphates

Reactions measured:
- H2O + Geranyl diphosphate <-> Diphosphate + (+)-Linalool